L-proline biosynthesis in Oryza sativa subsp. japonica (Rice)

Class: Amino-acid biosynthesis

Sub-pathway: L-glutamate 5-semialdehyde from L-glutamate
Step 1 of 2: Delta-1-pyrroline-5-carboxylate synthase 1, gene P5CS1 (Os05g0455500), UniProt O04226, EC 2.7.2.11, 1.2.1.41
  L-glutamate + ATP = L-glutamyl 5-phosphate + ADP [RHEA:14877]
  L-glutamate 5-semialdehyde + phosphate + NADP(+) = L-glutamyl 5-phosphate + NADPH + H(+) [RHEA:19541]
  Regulation: Feedback regulated by proline.
Step 1 of 2: Delta-1-pyrroline-5-carboxylate synthase 2, gene P5CS2 (Os01g0848200), UniProt Q941T1, EC 2.7.2.11, 1.2.1.41
  L-glutamate + ATP = L-glutamyl 5-phosphate + ADP [RHEA:14877]
  L-glutamate 5-semialdehyde + phosphate + NADP(+) = L-glutamyl 5-phosphate + NADPH + H(+) [RHEA:19541]
  Regulation: Feedback regulated by proline.
  Function: P5CS plays a key role in proline biosynthesis, leading to osmoregulation in plants. Involved in abiotic stress tolerance.
Step 2 of 2: Delta-1-pyrroline-5-carboxylate synthase 1, gene P5CS1 (Os05g0455500), UniProt O04226, EC 2.7.2.11, 1.2.1.41
  L-glutamate + ATP = L-glutamyl 5-phosphate + ADP [RHEA:14877]
  L-glutamate 5-semialdehyde + phosphate + NADP(+) = L-glutamyl 5-phosphate + NADPH + H(+) [RHEA:19541]
  Regulation: Feedback regulated by proline.
Step 2 of 2: Delta-1-pyrroline-5-carboxylate synthase 2, gene P5CS2 (Os01g0848200), UniProt Q941T1, EC 2.7.2.11, 1.2.1.41
  L-glutamate + ATP = L-glutamyl 5-phosphate + ADP [RHEA:14877]
  L-glutamate 5-semialdehyde + phosphate + NADP(+) = L-glutamyl 5-phosphate + NADPH + H(+) [RHEA:19541]
  Regulation: Feedback regulated by proline.

Sub-pathway: L-glutamate 5-semialdehyde from L-ornithine
Step 1 of 1: Ornithine aminotransferase, mitochondrial, gene OAT (Os03g0643300), UniProt Q10G56, EC 2.6.1.13
  a 2-oxocarboxylate + L-ornithine = L-glutamate 5-semialdehyde + an L-alpha-amino acid [RHEA:13877]
  Cofactors: pyridoxal 5'-phosphate
  Location: Mitochondrion matrix
  Function: Confers drought and oxidative stress tolerance mainly through enhancing ROS-scavenging capacity and Pro pre-accumulation.
